Organism: Saccharomyces cerevisiae S288C

Components:
1. BCH2 (Protein BCH2, UniProt P36122)
2. CHS6 (Chitin biosynthesis protein CHS6, UniProt P40955)
3. BCH1 (Protein BCH1, UniProt Q05029), 2 copies
4. BUD7 (Bud site selection protein 7, UniProt Q08754)
5. CHS5 (Chitin biosynthesis protein CHS5, UniProt Q12114), 2 copies

PDB structures: 4yg8, 4in3, 4WJW
Evidence: physical interaction evidence used in manual assertion (ECO:0000353); intact:EBI-2435444

Complex: Exomer complex
Complex Portal accession: CPX-1719
Also called: CHS5/6 complex; Chs5-Chs6[all] complex; exomer

Cargo adaptor complex that mediates the trafficking of certain cargoes from the trans-Golgi network/early endosomes to the plasma membrane. Forms a coat structure on vesicles involved in exocytosis of specific cargo proteins, including chitin synthase CHS3 (P29465), from the trans-Golgi network to the cell surface. Recruited by GTP-bound ARF1 (P11076).

Properties: Mol. wt. = 1073kDa

Gene Ontology: exomer complex (GO:0034044); Golgi to plasma membrane transport (GO:0006893); protein transport (GO:0015031)